Pathway figure: Cancer as a Metabolic Disorder
Paper: Cancer as a Metabolic Disorder. Jones Gyamfi, et al. Int J Mol Sci. 2022 Feb;23(3):1155. PMC8835572, F2
Candidate Homo sapiens genes, from OCR of the figure and alias matching: MYC, PTEN, HK2, LDHA

Caption: Mechanisms of glucose metabolic reprogramming in cancer. Hypoxia drives metabolic reprogramming in cancer cells. Increased expression of HIF transcription factors activates oncogenes (i.e., Ras, PI3K-Akt, and c-Myc) or inactivates tumor suppressors (p53 and PTEN) to sustain the glycolytic phenotype of cancer cells. Inactivation of the tumor suppressor gene TP53 is a common feature in cancers and contributes to the enhanced dependence on glycolysis. Inactivation of p53 releases repression of glucose transporters (e.g., GLUT1 and GLUT4) and decreases the expression of TIGAR, a glycolytic inhibitor. Activation of growth factor receptors activate the oncogenic PI3K/Akt pathway and activates downstream targets (FOXOs, HIF1a, c-Myc, and SREBP) that contribute to glucose metabolic reprogramming in cancer cells. Figure created using BioRender.
